Organism: Homo sapiens

Regulation collected from pathway and interaction resources:
MYC (Myc proto-oncogene protein) inhibits [this gene product] [SPIKE; PMID 17093053]
FOXP3 (Forkhead box protein P3) regulates transcription of [this gene product] [HTRIdb; PMID 20554955]
Binding partners, no direction known: [this gene product] [HINT, HPRD; PMID 17596511, 12808037]; EWSR1 [HPRD, SPIKE; PMID 16189514, 17145710]; GGA1 [BioGRID, HINT, HPRD, Lit-BM-17; PMID 12808037, 12858163, 17596511, 33961781]; TESC [HPRD, SPIKE; PMID 16189514, 17145710]

Intercellular roles and location: intracellular

Target: CCDC91
Identifier: Q7Z6B0
Protein name: Coiled-coil domain-containing protein 91